# TFAP2A
Type: protein
Organism: Homo sapiens
Identifier: P05549
Protein name: Transcription factor AP-2-alpha

Curated causal relations that act on it:
1. CSNK2A1 (Casein kinase II subunit alpha) up-regulates TFAP2A by phosphorylation at Ser429 (TDNNAKSsDKEEKHR).
  Evidence (PMID 21777522; Homo sapiens): Ck2 phosphorylates ap-2_ and increases its transcriptional activity
2. PRKAA2 (5'-AMP-activated protein kinase catalytic subunit alpha-2) up-regulates the activity of TFAP2A by phosphorylation at Ser219 (CSVPGRLsLLSSTSK).
  Evidence (PMID 22561688; Homo sapiens): Inhibition of AMPKalpha2 with either siRNA or compound C significantly suppressed the AngII- or nicotine enhanced AP-2alpha activity and the binding of AP-2alpha to DNA. We report that nicotine, a major component of cigarette smoke, activates AMPK in VSMCs and that AMPKalpha2 phosphorylates AP-2alpha at serine 219 resulting in aberrant expression of MMP2 and consequent AAA formation.
3. PRKACA (cAMP-dependent protein kinase catalytic subunit alpha) up-regulates TFAP2A by phosphorylation at Ser239 (AEVQRRLsPPECLNA).
  Evidence (PMID 10037142; Homo sapiens): Recombinant ap-2 was phosphorylated in vitro by protein kinase a (pka) at ser239. Mutation of ser239 to ala abolished in vitro phosphorylation of ap-2 by pka, but not the dna binding activity of ap-2. Cotransfection studies showed that pka stimulated the effect of ap-2 on the apoe promoter, but not that of the s239a mutant.